ACYL-COA (cpd22234) in ModelSEED biochemistry

formula C22H31N7O17P3RS, charge -4; SMILES *C(=O)SCCNC(=O)CCNC(=O)[C@H](O)C(C)(C)COP(=O)([O-])OP(=O)([O-])OC[C@H]1O[C@@H](n2cnc3c(N)ncnc32)[C@H](O)[C@@H]1OP(=O)([O-])[O-]

Synonyms: RCH2CH2CO-CoA; acyl-Coenzyme A; acyln+2-CoA; acyln-2-CoA; fatty acyl thioester-CoA

MetaCyc ACYL-COA; BiGG acoa

Formed in:
- CoA + GTP + Carboxylates <=> Phosphate + GDP + H+ + ACYL-COA (rxn19036, EC 6.2.1.10)
- ATP + CoA + Carboxylates <=> PPi + AMP + H+ + ACYL-COA (rxn19245, EC 6.2.1.2)
- ATP + CoA + Fatty-Acids <=> PPi + AMP + ACYL-COA + Saturated-Fatty-Acyl-CoA (rxn27677, EC 6.2.1.3)
- ACYL-COA [outside] <=> ACYL-COA [inside] (rxn38801)
- ATP + CoA + Fatty-Acids <=> PPi + AMP + H+ + ACYL-COA (rxn44617)
- CoA + 2-Oxo-carboxylates + 2 Oxidized-ferredoxins <=> CO2 + H+ + ACYL-COA + 2 Reduced-ferredoxins (rxn47013, EC 1.2.7.11)
Consumed in:
- O2 + ACYL-COA + Donor-H2 <=> 2 H2O + Acceptor + Delta-11-acyl-CoAs (rxn17123, EC 1.14.19.5)
- 1-Lysophosphatidates + ACYL-COA <=> CoA + L-PHOSPHATIDATE (rxn17382, EC 2.3.1.52)
- ACYL-COA + CPD-409 <=> CoA + 1,2-Diacyl-sn-glycerol (rxn17383, EC 2.3.1.22)
- 1-Alkenylglycerophosphocholine + ACYL-COA <=> CoA + PLASMENYLCHOLINE (rxn17448, EC 2.3.1.104, 2.3.1.25)
- 1-Alkenylglycerophosphoethanolamines + ACYL-COA <=> CoA + Alkyl-enyl-acyl-gly-P-EtOH-amines (rxn17452, EC 2.3.1.121)
- 1-Alkyl-2-acetyl-sn-glycerol + ACYL-COA <=> CoA + 1-O-ALKYL-2-ACETYL-3-ACYL-SN-GLYCEROL (rxn17453, EC 2.3.1.125)
- 2-Lysophosphatidylcholines + ACYL-COA <=> CoA + Lecithin (rxn17471, EC 2.3.1.23)
- Glycerone-phosphate + ACYL-COA <=> CoA + CPD-415 (rxn17472, EC 2.3.1.42)
- 2-Acylglycero-Phosphocholines + ACYL-COA <=> CoA + Lecithin (rxn17477, EC 2.3.1.62)
- 1-Alkyl-sn-glycero-3-phosphocholines + ACYL-COA <=> CoA + Organyl-acyl-glycero-phosphocholines (rxn17478, EC 2.3.1.63)
- H2O + ACYL-COA <=> CoA + Carboxylates (rxn17804, EC 3.1.2.19, 3.1.2.20)
- NADP + ACYL-COA <=> NADPH + H+ + D2-ENOYL-COA (rxn19043, EC 1.3.1.8)
- O2 + ACYL-COA <=> H2O2 + TRANS-D2-ENOYL-COA (rxn19049, EC 1.3.3.6)
- NADP + ACYL-COA <=> NADPH + H+ + CIS-D2-ENOYL-COA (rxn19311, EC 1.3.1.37)
- 1,2-Diacyl-sn-glycerol + ACYL-COA <=> CoA + Triacylglycerols (rxn19468, EC 2.3.1.20)
- L-Glutamine + ACYL-COA <=> CoA + H+ + CPD-427 (rxn19833, EC 2.3.1.68)
- Glycine + ACYL-COA <=> CoA + H+ + CPD-426 (rxn19857, EC 2.3.1.13)
- ACYL-COA + ETF-Oxidized <=> D2-ENOYL-COA + ETF-Reduced (rxn20050, EC 1.3.99.13)
- 2 NADPH + 2 H+ + L-methylmalonyl-CoA + ACYL-COA <=> 2 NADP + CoA + CO2 + CPD-432 (rxn20218, EC 2.3.1.111)
- Retinol + ACYL-COA <=> CoA + All-trans-Retinyl-Esters (rxn20775, EC 2.3.1.76)
- Glycerol-3-phosphate + ACYL-COA <=> CoA + 2-Acyl-sn-glycerol-3-phosphates (rxn23394, EC 2.3.1.-)
- Tropine + ACYL-COA <=> CoA + O-acyltropines (rxn25486, EC 2.3.1.185)
- Pseudotropine + ACYL-COA <=> CoA + O-acylpseudotropines (rxn25487, EC 2.3.1.186)
- Sphingoid + ACYL-COA <=> CoA + H+ + Ceramides (rxn27212, EC 2.3.1.24)
- Cholesterol + ACYL-COA <=> CoA + Cholesterol-esters (rxn27222, EC 2.3.1.26)
- NAD + ACYL-COA <=> NADH + H+ + TRANS-D2-ENOYL-COA (rxn27338, EC 1.3.1.44)
- ACYL-COA + a-long-chain-alcohol <=> CoA + Long-Chain-Esters (rxn27508, EC 2.3.1.75)
- FAD + ACYL-COA + Saturated-Fatty-Acyl-CoA <=> FADH2 + D2-ENOYL-COA (rxn27676, EC 1.3.99.3)
- ACYL-COA + PD01520 <=> MONOMER-51 (rxn28125)
- NADP + ACYL-COA + Saturated-Fatty-Acyl-CoA <=> NADPH + TRANS-D2-ENOYL-COA (rxn29920, EC 1.3.1.38)
- NADP + ACYL-COA <=> NADPH + H+ + Cis-2-enoyl-CoAs (rxn40916, EC 1.3.1.37)
- H2O + 2 ACYL-COA <=> 2 CoA + H+ + CPD-19853 (rxn41112, EC 2.3.3.20)
- ACYL-COA + ACYL-SN-GLYCEROL-3P <=> CoA + L-PHOSPHATIDATE (rxn41772)
- Glycerophosphocholine + ACYL-COA <=> CoA + 2-Lysophosphatidylcholines (rxn41917)
- ACYL-COA + 1-Alkyl-glycerol-3-phosphate <=> CoA + 1-Alkyl-2-acyl-glycerol-3-phosphate (rxn43247)
- H+ + DMSP + ACYL-COA <=> DMSP-CoA + Carboxylates (rxn44351)
- O2 + 2 H+ + ACYL-COA + 2 FERROCYTOCHROME-B5 <=> 2 H2O + 2 FERRICYTOCHROME-B5 + Cis-Delta-11-acyl-CoAs (rxn44582)
- Sphinganine + ACYL-COA <=> CoA + H+ + CPD3DJ-82 (rxn44771)
- 2-Acyl-sn-glycerol-3-phosphates + ACYL-COA <=> CoA + L-PHOSPHATIDATE (rxn44808, EC 2.3.1.52)
- ACYL-COA + 2-mono-C18:1 <=> CoA + 1-acyl-2-oleoyl-glyceride (rxn45241)
- Glycerol-3-phosphate + ACYL-COA <=> CoA (rxn45349)
- 1-phosphatidyl-myo-inositol 2-mannose + ACYL-COA <=> CoA + Phosphatidyl-myo-inositol-6-acyl-mannose (rxn45478, EC 2.3.1.265)
- ACYL-COA + Sphingoids <=> CoA + H+ + Ceramides (rxn46200, EC 2.3.1.24)
- H+ + ACYL-COA + 3-sulfinopropanoate <=> Carboxylates + 3-sulfinopropanoyl-CoA (rxn46931)
- ACYL-COA + CPD-19886 <=> CoA + Phosphatidyl-myo-inositol-Man-6-acyl-Man (rxn47658)
- 1-Acylglycerophosphoinositol + ACYL-COA <=> CoA + L-1-phosphatidyl-inositols (rxn47968)
- O2 + 2 H+ + ACYL-COA + 2 FERROCYTOCHROME-B5 <=> 2 H2O + Delta-11-acyl-CoAs + 2 FERRICYTOCHROME-B5 (rxn48331)
- ACYL-COA + 4,8-sphingadienine <=> CoA + H+ + Sphinga-4E-8E-dienine-Ceramides (rxn57245)
- 1-Palmitoylglycerol 3-phosphate + ACYL-COA <=> CoA + a 1-palmitoyl-2-acyl-sn-glycerol 3-phosphate (rxn57909)
- Acetyl-CoA + ACYL-COA <=> CoA + 3-Oxoacyl-CoA (rxn58454)
- ACYL-COA + PROT-CYS <=> CoA + S-(long-chain fatty acyl)-L-cysteine residue (rxn58687)
- ACYL-COA + 4-O-(beta-D-mannosyl)-erythritol <=> CoA + a 4-O-(2'-O-acyl-beta-D-mannopyranosyl)-erythritol (rxn58894)
- ACYL-COA + a sphinga-4,8-dienine <=> CoA + H+ + a (4E)-4-sphinga-4,8-dienine ceramide (rxn59385)
- ACYL-COA + 1-(5Z,8Z,11Z,14Z-eicosatetraenoyl)-sn-glycero-3-phosphate <=> CoA + a 1-arachidonoyl-2-acyl-sn-glycerol 3-phosphate (rxn59718)
- ACYL-COA + a 4-O-(2'-O-acyl-beta-D-mannopyranosyl)-erythritol <=> CoA + a mannosylerythritol lipid D (rxn60017)
- 1-Alkyl-sn-glycerol-3-phosphates + ACYL-COA <=> CoA + 1-Alkyl-2-acyl-glycerol-3-phosphate (rxn60074)
- ACYL-COA + sphinga-(4E,8Z)-dienine <=> CoA + H+ + a (4E,8Z)-4-sphinga-4,8-dienine ceramide (rxn60193)
- Sphingoid + ACYL-COA <=> CoA + H+ + Ceramide (rxn60369)
- ACYL-COA + a C8-hydroxy antimycin <=> CoA + an antimycin (rxn60481)